Relations of Homo sapiens RNR2 in Comparative Toxicogenomics Database, through Pathway Commons
Pathway Commons computed the links between genes from records about chemicals. Many just mean that two genes share a chemical or a treatment in the cited papers.

RNR2 has its expression controlled by E2F2 [PMID 20100483].
RNR2 has its state changed by RB1 [PMID 20100483, 21367843].
RNR2 is affected by 3,3',5,5'-tetrabromobisphenol A [PMID 35734227]; Aflatoxin B2 alpha [PMID 31904472]; Aflatoxin G1 [PMID 31904472]; Aflatoxin G2 [PMID 31904472]; N-methyl-4-phenylpyridinium [PMID 36858342]; aflatoxin B1 [PMID 31904472]; aristolochic acid A [PMID 33212167]; beauvericin [PMID 29203277, 31100301, 34015425]; benzo[a]pyrene [PMID 25690898]; enniatin [PMID 31100301, 34015425]; fulvestrant [PMID 21367843]; ochratoxin A [PMID 34015425]; palbociclib [PMID 20100483, 20473330, 21367843]; seliciclib [PMID 20100483]; valproic acid [PMID 29501571]; zearalenone [PMID 34015425].
RNR2 is in a complex with RB1; RBL1; SIN3B.